NRG2: innate immunity interactions
Curated in InnateDB. Organism: Homo sapiens.

NRG2 interacts with POLR2F (transcriptional regulation; NRG2 dna). chromatin immunoprecipitation assay, lymphocyte, Burkitt lymphoma cell line, PMID 23994473